Organism: Homo sapiens
Modification: dephosphorylation

Substrates and sites (the sources may list a subunit or partner of the modifying enzyme):
1. FOXO1: Ser256 [SIGNOR; PMID 22848439]

Enzyme: DUSP6
Protein name: Dual specificity protein phosphatase 6